SEED subsystem: Glycine Biosynthesis

Glycine can be used in serine biosynthesis via glycine hydroxymethyltransferase. In addition to its use in protein biosynthesis, glycine is used in the biosynthesis of other compounds such as tetrapyrroles and purines, (see pathways of purine nucleotides de novo biosynthesis and purine nucleotides de novo biosynthesis ). Along with serine, glycine is an important donor of one-carbon units via the tetrahydrofolate pathways.
Glycine can be biosynthesized from serine by the reverse of the glycine hydroxymethyltransferase reaction. Glycine can also be produced by glyoxylate aminotransferase acting on glyoxylate and alanine (glyoxylate + L-alanine = glycine + pyruvate ), glyoxylate and glutamate, or glyoxylate and serine (serine pathway).
In bacteria and fungi, glycine can be biosynthesized from threonine by threonine aldolase (threonine degradation pathway).
In eukaryotes glycine can be biosynthesized by the reverse reactions of the mitochondrial glycine cleavage complex (see Subsystem: Glycine cleavage system). Glycine biosynthesis by reversal of the glycine cleavage complex reactions has been demonstrated in vivo in the yeast Saccharomyces cerevisiae and in vitro in Gallus gallus and Rattus norvegicus.